Organism: Homo sapiens

Regulation collected from pathway and interaction resources:
1. Binding partners, no direction known: EWSR1 [HPRD, SPIKE; PMID 16189514, 16713569]; SYNGAP1 [HINT, IntAct; PMID 36950384, 37207277]

Intercellular roles and location: intracellular

Target: ELAVL3
Identifier: Q14576
Protein name: ELAV-like protein 3